Flrt1
Organism: Mus musculus
Protein name: Leucine-rich repeat transmembrane protein FLRT1

Receptors in cell-cell communication lists:
1. Adgrl1 (Adhesion G protein-coupled receptor L1): listed by CellChatDB v2, ConnectomeDB2025, OmniPath ligrecextra; ADGRL signalling; cell-cell contact; PMID 25728924, 34022279, 27091502, 35907405, 22405201
2. Adgrl3 (Adhesion G protein-coupled receptor L3): listed by CellChatDB v2, ConnectomeDB2025; ADGRL signalling; cell-cell contact; PMID 25728924, 34022279, 27091502, 35907405, 22405201
3. Unc5b (Netrin receptor UNC5B): listed by CellChatDB v2, ConnectomeDB2025; UNC5 signalling; cell-cell contact; PMID 27091502, 21673655, 26633812
4. Unc5c (Netrin receptor UNC5C): listed by CellChatDB v2, ConnectomeDB2025; UNC5 signalling; cell-cell contact; PMID 27091502, 26633812
5. Unc5d (Netrin receptor UNC5D): listed by CellChatDB v2, ConnectomeDB2025; UNC5 signalling; cell-cell contact; PMID 27091502, 26633812
6. Adgrl2 (Adhesion G protein-coupled receptor L2): listed by CellChatDB v2; ADGRL signalling; cell-cell contact; PMID 25728924, 34022279, 27091502, 35907405
7. Flrt1 (Leucine-rich repeat transmembrane protein FLRT1): listed by CellChatDB v2; FLRT signalling; cell-cell contact; PMID 27091502
8. Unc5a (Netrin receptor UNC5A): listed by CellChatDB v2; UNC5 signalling; cell-cell contact; PMID 27091502